Activation-Induced Cytidine Deaminase (AID)-Associated Multigene Signature to Assess Impact of AID in Etiology of Diseases with Inflammatory Component
Activation-Induced Cytidine Deaminase (AID)-Associated Multigene Signature to Assess Impact of AID in Etiology of Diseases with Inflammatory Component. Diana Mechtcheriakova, et al. PLoS One. 2011;6(10):e25611. PMC3184987, F5

Multigene signature-based network displaying AID as a key gene was created using the Ingenuity Pathway Analysis Software (IPA; http://www.ingenuity.com). The color code of transcripts indicates up- (red) and down-regulation (green) of genes in the NP disease group in comparison to rhinosinusitis without polyps. Solid lines in grey display the IPA-identified direct associations between transcripts; solid lines in red or in blue reflect the IPA-identified associations overlapping with the 25-gene-identified molecular interactions. The multigene approach including the analysis of co-regularities can be extended to find not-yet-identified functional links between the genes under investigation; statistically significant, study-based biological associations (SYSTAT program; ) are displayed by dashed lines; color code: red for correlation coefficient ≥0.6, p<0.0001; blue for correlation coefficient <0.6, p<0.05.

Automatic matches of the figure's words to Homo sapiens gene names (unchecked): IRF8, EGR1, EGR2, CD86, ID3, PAX5, ID2, CD14, CD3E, IL13, CD19, FCER1A, FCER1G
